# Nitroblue tetrazolium chloride (JAN)
KEGG drug D02003
Also called: NBT

Properties:
Formula: C40H30N10O6. 2Cl
Exact mass: 816.1727
Mol weight: 817.63

Efficacy:
Diagnostic aid

Comment:
Same as: C13503

Cross-references:
CAS: 298-83-9 38184-50-8
PubChem: 7849065
ChEBI: 9505
LigandBox: D02003
J-GLOBAL: J244.090C
